Zfp1: innate immunity interactions
Curated in InnateDB. Organism: Mus musculus.

Stat4 interacts with Zfp1 (transcriptional regulation; Zfp1 dna). chromatin immunoprecipitation array, CD4-positive helper T cell, PMID 19710469